monoterpene epsilon-lactone hydrolase
KEGG reaction R06393

Equation
(3S,6S)-6-Isopropenyl-3-methyl-2-oxo-oxepanone + H2O <=> (5S)-6-Hydroxy-5-isopropenyl-2-methylhexanoate

Compounds
H2O (C00001, H2O)
(3S,6S)-6-Isopropenyl-3-methyl-2-oxo-oxepanone (C11418, C10H16O2)
(5S)-6-Hydroxy-5-isopropenyl-2-methylhexanoate (C11420, C10H18O3)

Substrate-product pairs
(3S,6S)-6-Isopropenyl-3-methyl-2-oxo-oxepanone / (5S)-6-Hydroxy-5-isopropenyl-2-methylhexanoate (RC00713)

Pathways
Limonene degradation (map00903)

Enzymes
monoterpene epsilon-lactone hydrolase (EC 3.1.1.83)

Orthologs
epsilon-lactone hydrolase (mlhB, chnC, K14731)
